Caption: Diagram of tetrahydrofolate (THF) – dependent methionine transmethylation and transsulfuration for glutathione (GSH) synthesis. THF is the metabolically active form of folate that is converted to 5-methylTHF, the primary methyl donor for methionine transmethylation. The essential amino acid methionine is regenerated and conserved by the B12-dependent transfer of a methyl group from 5-methyl THF to homocysteine in the central methionine synthase (MS) reaction. Methionine is then activated to S-adenosylmethionine (SAM), the methyl donor for multiple essential methyltransferase (MTase) reactions. The ratio of the methyl-donor SAM to the product-inhibitor S-adenosylhomocysteine (SAH) is a reflection of transmethylation pathway efficiency and cellular methylation potential. The reversible hydrolysis of SAH to homocysteine and adenosine by the SAH hydrolase (SAHH) reaction completes the methionine cycle. Homocysteine can then be remethylated to methionine or irreversibly removed from the methionine cycle by cystathionine beta synthase (CBS). This reaction initiates the transsulfuration pathway for the synthesis of cysteine and glutathione. GSH is the active reduced form of glutathione and GSSG is the inactive oxidized form. Glutamylcysteine (Glu-Cys) is the metabolic precursor for GSH and Cystinylglycine (Cys-Gly) is an intermediate in an alternate pathway for GSH synthesis.
Paper: Maternal metabolic profile predicts high or low risk of an autism pregnancy outcome. Kathryn Hollowood, et al. Res Autism Spectr Disord. 2018 Dec;56:72-82. PMC6510509, F1
Pathway figure: Diagram of tetrahydrofolate (THF) – dependent methionine transmethylation and transsulfuration for glutathione (GSH) synthesis
